RHEA:79327: butan-2-ol + 2 Fe(III)-[cytochrome c] = butan-2-one + 2 Fe(II)-[cytochrome c] + 2 H(+)

Left side:
- butan-2-ol: CHEBI:35687; formula C4H10O, charge 0; SMILES CCC(C)O
- 2 x Fe(III)-[cytochrome c]: GENERIC:14399; reactive part Fe(3+) (CHEBI:29034)
Right side:
- butan-2-one: CHEBI:28398; formula C4H8O, charge 0; SMILES CCC(C)=O
- 2 x Fe(II)-[cytochrome c]: GENERIC:10350; reactive part Fe(2+) (CHEBI:29033)
- 2 x H(+) [hydron]: CHEBI:15378; formula H, charge 1; SMILES [H+]
Reaction SMILES (left to right): CCC(C)O.[Fe+3].[Fe+3]>>CCC(C)=O.[Fe+2].[Fe+2].[H+].[H+]
Status: approved, chemically balanced.

Enzymes curated in Swiss-Prot (2 proteins, 1 organisms):
- Pseudomonas putida (strain ATCC 47054 / DSM 6125 / CFBP 8728 / NCIMB 11950 / KT2440): pedH, Quinoprotein alcohol dehydrogenase PedH (Q88JH0; physiological direction left-to-right; curator inference; PMID:28655819); pedE, Quinoprotein alcohol dehydrogenase PedE (Q88JH5; physiological direction left-to-right; curator inference; PMID:28655819)

Literature: PMID:28655819
